IL37 (interleukin 1 family, member 7 (zeta))
Signalling relations curated in SPIKE. Organism: Homo sapiens.

Upstream: CASP1 activates (+) IL37 by proteolytic processing [Kumar 2002, PMID 12096920]
Interacts with: SMAD3 [PMID 15527767]